Pathway: 2-deoxystreptamine biosynthesis
Organism: Streptomyces paromomycinus (Streptomyces rimosus subsp. paromomycinus)

Class: Metabolic intermediate biosynthesis

Sub-pathway: 2-deoxystreptamine from D-glucose 6-phosphate
Step 1 of 4: 2-deoxy-scyllo-inosose synthase, gene parC, UniProt Q2MFP1, EC 4.2.3.124
  D-glucose 6-phosphate = 2-deoxy-L-scyllo-inosose + phosphate [RHEA:33071]
  Cofactors: NAD(+), Co(2+)
Step 2 of 4: L-glutamine:2-deoxy-scyllo-inosose aminotransferase, gene parS, UniProt Q2MFP2, EC 2.6.1.100, 2.6.1.101
  2-deoxy-L-scyllo-inosose + L-glutamine = 2-deoxy-scyllo-inosamine + 2-oxoglutaramate [RHEA:34147]
  3-amino-2,3-dideoxy-scyllo-inosose + L-glutamine = 2-deoxystreptamine + 2-oxoglutaramate [RHEA:34151]
  Cofactors: pyridoxal 5'-phosphate
  Function: Catalyzes the PLP-dependent transamination of 2-deoxy-scyllo-inosose (2-DOI) to form 2-deoxy-scyllo-inosamine (2-DOIA) using L-glutamine as the amino donor. Also catalyzes the transamination of 3-amino-2,3-dideoxy-scyllo-inosose (keto-2-DOIA) into 2-deoxystreptamine (2-DOS).
Step 3 of 4: 2-deoxy-scyllo-inosamine dehydrogenase, gene parE, UniProt Q2MFP3, EC 1.1.1.329
  2-deoxy-scyllo-inosamine + NADP(+) = 3-amino-2,3-dideoxy-scyllo-inosose + NADPH + H(+) [RHEA:33879]
  2-deoxy-scyllo-inosamine + NAD(+) = 3-amino-2,3-dideoxy-scyllo-inosose + NADH + H(+) [RHEA:33883]
  Cofactors: Zn(2+)
Step 4 of 4: L-glutamine:2-deoxy-scyllo-inosose aminotransferase, gene parS, UniProt Q2MFP2, EC 2.6.1.100, 2.6.1.101
  2-deoxy-L-scyllo-inosose + L-glutamine = 2-deoxy-scyllo-inosamine + 2-oxoglutaramate [RHEA:34147]
  3-amino-2,3-dideoxy-scyllo-inosose + L-glutamine = 2-deoxystreptamine + 2-oxoglutaramate [RHEA:34151]
  Cofactors: pyridoxal 5'-phosphate
